Plac1 (MGI:MGI:1926287)
GO-CAM causal activity model. Organism: Mus musculus.

Annotated activities:
- Plac1 has no recorded molecular function [no data found: GO_REF:0000015]
- Plac1 acts causally upstream of or within spongiotrophoblast layer developmental growth [mutant phenotype: PMID 22729990]
Other statements:
- Plac1 (located in extracellular region) [author statement supported by traceable reference: PMID 11747200]